MNXR205149: reaction in the MetaNetX namespace

Reaction: 1,2-Diacylglycerol-Ld-Pi-Pool (MNXM1563670) + H2O (WATER) = Fatty-Acid-Ld-Pi-Pool (MNXM1563678) + 1-Acylglycerol-Ld-Pi-Pool (MNXM1563684)
Not balanced or not checked.

The same reaction in each source database:
- VMH HMR_0668: Water + 1,2-Diacylglycerol-Ld-Pi-Pool => 1-Acylglycerol-Ld-Pi-Pool + Fatty-Acid-Ld-Pi-Pool
